An NFKB-ezrin signaling pathway is involved in L1 signaling in CRC cells
Wnt/β-Catenin Target Genes in Colon Cancer Metastasis: The Special Case of L1CAM. Sanith Cheriyamundath, et al. Cancers (Basel). 2020 Nov;12(11):3444. PMC7699470, Figure 3

An NF-κB-ezrin signaling pathway is involved in L1 signaling in CRC cells. (A) The cytoskeletal protein ezrin is recruited to the cytoplasmic tail of L1 after it is activated by ROCK phosphorylation. The binding of activated ezrin to L1 involves Tyr1151 on the L1 cytoplasmic tail. (B) The L1-activated ezrin complex recruits the cytoplasmic NF-κB–IκB complex and leads to increased phosphorylation of IκB. (C) Elevated IκB phosphorylation results in its increased degradation by the proteasome and the release of NF-κB from the complex followed by NF-κB migration into the nucleus and transcriptional activation of target genes [].

Possible Homo sapiens genes, matched automatically to the figure's text: L1CAM, MMP9, MMP15, MMP16, MMP17, MMP19, MMP24, MMP28, MMP21, MMP1, MMP2, MMP3, MMP7, MMP8, MMP10, MMP11, MMP12, MMP13, MMP14, MMP23B, MMP20, MMP27, MMP25, ROCK2, ROCK1
